Organism: Lactobacillus salivarius subsp. salivarius UCC118
Source: RegPrecise 3
Regulator type: RNA regulatory element
Size: 2 genes in 1 operons
Method: comparative genomics reconstruction; positions are relative to the first gene's start codon

Regulated operons:
Operon xpt-pbuX
  Element: ATGTTATCTTTAAAT... at -166 (score 59.5)
  xpt (LSL_1309): Xanthine phosphoribosyltransferase (EC 2.4.2.22)
  pbuX (LSL_1308): Xanthine/uracil permease

Regulon: Purine regulon
Biological process: Purine metabolism
Effector: Adenine; Guanine
Regulator family: RF00167
Regulog: Purine - Lactobacillaceae
